MNXR129976: sphingosine N-acyltransferase

Reaction: hexanoyl-CoA + sphing-4-enine = N-Hexanoyl-D-erythro-sphingosine + H(+) + CoA
Mass and charge balanced.
Compounds:
- hexanoyl-CoA (MNXM1103616; chebi:62620), C27H42N7O17P3S, charge -4, SMILES CCCCCC(=O)SCCNC(=O)CCNC(=O)[C@H](O)C(C)(C)COP(=O)([O-])OP(=O)([O-])OC[C@H]1O[C@@H](N2C=NC3=C2N=CN=C3N)[C@H](O)[C@@H]1OP(=O)([O-])[O-]
- sphing-4-enine (MNXM1364421; chebi:57756), C18H38NO2, charge 1, SMILES CCCCCCCCCCCCC/C=C/[C@@H](O)[C@@H]([NH3+])CO
- N-Hexanoyl-D-erythro-sphingosine (MNXM1370615; sabiorkM:25149), C24H47NO3, charge 0, SMILES CCCCCCCCCCCCCC=CC(O)C(CO)N=C(O)CCCCC
- H(+) (MNXM1; mnx:PROTON), H, charge 1, SMILES [H+]
- CoA (MNXM727276; chebi:57287), C21H32N7O16P3S, charge -4, SMILES CC(C)(COP(=O)([O-])OP(=O)([O-])OC[C@H]1O[C@@H](N2C=NC3=C2N=CN=C3N)[C@H](O)[C@@H]1OP(=O)([O-])[O-])[C@@H](O)C(=O)NCCC(=O)NCCS
EC numbers: 2.3.1.24 (sphingosine N-acyltransferase)

The same reaction in each source database:
- SABIO-RK 10718: Hexanoyl-CoA + D-Sphingosine = Coenzyme A + N-Hexanoyl-D-erythro-sphingosine
